2,6-di-tert-butyl-4-(3-hydroxy-2,2-dimethylpropyl)phenol
Homo sapiens, Comparative Toxicogenomics Database, MeSH C438607

Interactions in context:
- 2,6-di-tert-butyl-4-(3-hydroxy-2,2-dimethylpropyl)phenol promotes the reaction [3-aminopropylphosphinic acid binds to and results in increased activity of [GABBR1 protein binds to GABBR2 protein]] (PMID 15627515)
- 2,6-di-tert-butyl-4-(3-hydroxy-2,2-dimethylpropyl)phenol promotes the reaction [gamma-Aminobutyric Acid binds to and results in increased activity of [GABBR1 protein binds to GABBR2 protein]] (PMID 15627515)
- Egtazic Acid inhibits the reaction [2,6-di-tert-butyl-4-(3-hydroxy-2,2-dimethylpropyl)phenol promotes the reaction [gamma-Aminobutyric Acid binds to and results in increased activity of [GABBR1 protein binds to GABBR2 protein]]] (PMID 15627515)
- Fendiline inhibits the reaction [2,6-di-tert-butyl-4-(3-hydroxy-2,2-dimethylpropyl)phenol promotes the reaction [gamma-Aminobutyric Acid binds to and results in increased activity of [GABBR1 protein binds to GABBR2 protein]]] (PMID 15627515)
- Trifluoperazine inhibits the reaction [2,6-di-tert-butyl-4-(3-hydroxy-2,2-dimethylpropyl)phenol promotes the reaction [gamma-Aminobutyric Acid binds to and results in increased activity of [GABBR1 protein binds to GABBR2 protein]]] (PMID 15627515)
